MNXR199383: reaction in the MetaNetX namespace

Reaction: a [prolipoprotein]-L-cysteine [side 1] = a [prolipoprotein]-L-cysteine [side 2]
Mass and charge balanced. Transport between compartments.
Compounds:
- a [prolipoprotein]-L-cysteine (MNXM744006; metacycM:Prolipoprotein-Cysteines), C3H5NOS*2, charge 0, SMILES [*]N[C@@H](CS)C([*])=O

The same reaction in each source database:
- MetaCyc RXN-22554: a [prolipoprotein]-L-cysteine [inside] => a [prolipoprotein]-L-cysteine [CCO-MEMBRANE]
